thymidine kinase / deoxyuridine kinase (Thymidine kinase, tdk, UniProt P23331)

Organism: Escherichia coli K-12
Cofactors: dCTP, Magnesium
EC: 2.7.1.21

Reactions catalysed
Deoxyuridine + Adenosine triphosphate => Adenosine diphosphate + Hydrogen Ion + dUMP
Thymidine + Adenosine triphosphate => Adenosine diphosphate + Hydrogen Ion + 5-Thymidylic acid

Function
Involved in thymidine kinase activity. Phosphorylates both thymidine and deoxyuridine.